# Ephedrine-containing preparation
KEGG drug group DG03282

Class:
Respiratory system agent

Members:
Ephedrine
D00124  Ephedrine (USP)
D01386  Ephedrine hydrochloride (JP18/USP)  <JP>
D04018  Ephedrine sulfate (USP)  <US>
D08695  dl-Methylephedrine hydrochloride, dihydrocodeine phosphate, diprophylline, diphenhydramine salicylate, acetaminophen and bromovalerylurea  <JP>
D04342  dl-Methylephedrine hydrochloride and diprophylline  <JP>
D06791  Ephedra herb (JP18)  <JP>
D06956  Goshakusan  <JP>
D07042  Maoto extract (JP18)  <JP>
D02109  dl-Methylephedrine hydrochloride (JP18)  <JP>
D04338  Dihydrocodeine phosphate, ephedrine hydrochloride and ammmonium chloride
